One subsystem of iS_1188, a genome-scale metabolic model of Shigella flexneri 2a str. 2457T: 1 reaction and 4 genes.

- H+ [periplasm] + Salmochelin-S4-Fe-III [extracellular space] → H+ [cytosol] + Salmochelin-S4-Fe-III [periplasm]. Salmochelin S4 Fe III transport via ton system extracellular, encoded by fepA and (tonB and exbD and exbB).

Genes: fepA, tonB, exbD, exbB

Subsystem: Transport Outer Membrane